Drug: Ketobemidone (INN)
KEGG drug D08100

[Properties]
* Formula: C15H21NO2
* Exact mass: 247.1572
* Mol weight: 247.33

[Efficacy]
* Analgesic

[Targets]
* OPRM1
* OPRK1
* OPRD1

[Pathways of the targets]
* Neuroactive ligand-receptor interaction (hsa04080)

[Class]
* Analgesic
* DG01984  Opioid analgesics

[Classification]
* Anatomical Therapeutic Chemical (ATC) classification > N NERVOUS SYSTEM > N02 ANALGESICS > N02A OPIOIDS > N02AB Phenylpiperidine derivatives > N02AB01 Ketobemidone
* Drug groups > Analgesic > DG01984  Opioid analgesics > DG00815  Ketobemidone
* Target-based classification of drugs > G Protein-coupled receptors > Rhodopsin family > Opioid > OPRM1
* Target-based classification of drugs > G Protein-coupled receptors > Rhodopsin family > Opioid > OPRK1
* Target-based classification of drugs > G Protein-coupled receptors > Rhodopsin family > Opioid > OPRD1
* Narcotics and psychotropics in Japan [br08308.html] > Narcotics by Control Act Article 2 Table 1 (76 substances)

[Comment]
* Phenylpiperidine derivative
* Same as: C11792
* ATC code: N02AB01
* Chemical structure group: DG00815

[Cross-references]
* CAS: 469-79-4
* PubChem: 96024790
* LigandBox: D08100
* NIKKAJI: J5.929C
